KLHL26 (Homo sapiens): relations recorded in Comparative Toxicogenomics Database

KLHL26 is affected by (-)-epigallocatechin 3-gallate [PMID 22079256]; Aflatoxin B2 alpha [PMID 30157460]; N(alpha)-methyl-L-tryptophan [PMID 31054353]; acrylamide [PMID 32763439]; aristolochic acid A [PMID 33212167]; atrazine [PMID 22378314]; benzo[e]pyrene [PMID 30157460]; cyclosporin A [PMID 20106945]; doxorubicin [PMID 29803840]; methapyrilene [PMID 30157460]; potassium chromate [PMID 22079256]; testosterone [PMID 33359661]; trichostatin A [PMID 28542535]; valproic acid [PMID 19101580, 21427059, 29154799].